Pathway: GDP-alpha-D-mannose biosynthesis
Organism: Vibrio cholerae serotype O1 (strain ATCC 39315 / El Tor Inaba N16961)

Class: Nucleotide-sugar biosynthesis

Sub-pathway: alpha-D-mannose 1-phosphate from D-fructose 6-phosphate
Step 2 of 2: Phosphomannomutase, gene rfbB (VC_0242), UniProt Q06951, EC 5.4.2.8
  alpha-D-mannose 1-phosphate = D-mannose 6-phosphate [RHEA:11140]
  Cofactors: Mg(2+)
  Location: Cell membrane

Sub-pathway: GDP-alpha-D-mannose from alpha-D-mannose 1-phosphate (GTP route)
Step 1 of 1: Putative mannose-1-phosphate guanylyltransferase, gene rfbA (VC_0241), UniProt Q07024, EC 2.7.7.13
  alpha-D-mannose 1-phosphate + GTP + H(+) = GDP-alpha-D-mannose + diphosphate [RHEA:15229]
